methylhalides biosynthesis (plants)

Organism: Arabidopsis thaliana
Source: AraCyc 15.0

Identifier: PWY-6730
Synonyms: biogenesis of methylhalides (plants)
Pathway class: Other Biosynthesis
Evidence: experimental
References: PMID 14561407

Summary:
In recent years the destruction of the ozone layer due to the action of halogen radicals and its negative effects on earth has occupied scientific and popular imagination. Methyl halides from biogenic emissions are the main transporters of halogen radicals from the atmosphere to stratosphere. Of the halides, methyl chloride is the most abundant and is released from specific fungi and plants and by the burning of biomass. methyl bromide, which was extensively used as a soil fumigant and is known to strongly deplete stratospheric ozone, has been prohibited in recent times, but is produced by some marine organisms. methyl iodide has lesser half life that methyl chloride and methyl bromide but is known to affect the formation of marine aerosol formation and cloud condensation nuclei [PMID 10508052]. 

The anthropogenic, marine and terrestrial biogenic sources of halides are known [PMID 11791711, 10508052], but the mechanisms of biosynthesis are poorly understood. The enzymes involved are halide ion methyltransferase (HMT) and halide/thiol methyltransferase (HTMT). Several flowering plant families are involved in the formation of methyl halides [PMID 2371563, 7721844].

Steps:
1. S-adenosyl-L-methionine + chloride => S-adenosyl-L-homocysteine + methyl chloride (EC 2.1.1.165; RXN-11267)
   no enzyme is linked to this step in the database
2. S-adenosyl-L-methionine + iodide => S-adenosyl-L-homocysteine + methyl iodide (EC 2.1.1.165; RXN-11241)
   enzyme: methyl halide transferase, encoded by AT2G43940.1, AT2G43920.1; evidence: computational
   enzyme: halide ion methyltransferase, encoded by AT2G43910.1; evidence: computational
3. S-adenosyl-L-methionine + bromide => S-adenosyl-L-homocysteine + methyl bromide (EC 2.1.1.165; RXN-11268)
   no enzyme is linked to this step in the database
   follows step 1

Genes (3): HOL3, HOL2, HOL1
